Trolamine (NF)
KEGG drug D00215
Also called: Mobisy (TN)

[Properties]
  Formula: C6H15NO3
  Exact mass: 149.1052
  Mol weight: 149.19

[Efficacy]
  Pharmaceutic aid (alkalizing)

[Classification]
  Anatomical Therapeutic Chemical (ATC) classification > D DERMATOLOGICALS > D03 PREPARATIONS FOR TREATMENT OF WOUNDS AND ULCERS > D03A CICATRIZANTS > D03AX Other cicatrizants > D03AX12 Trolamine

[Comment]
  Same as: C06771
  ATC code: D03AX12

[Cross-references]
  CAS: 102-71-6
  PubChem: 7847282
  PDB-CCD: 211[PDBj]
  LigandBox: D00215
  NIKKAJI: J805B
